# Multiple stress resistance protein BhsA (bhsA, b1112, UniProt P0AB40)

Organism: Escherichia coli K-12 MG1655
General function: response to copper ion
Specific function: Reduces the permeability of the outer membrane to copper. Seems to be involved in the regulation of biofilm formation. May decrease biofilm formation by repressing cell-cell interaction and cell surface interaction.

## Gene Ontology
Function: cell outer membrane; response to copper ion